Data on one enzyme class from the literature (BRENDA) (part 18 of 19)
Reaction: release of an N-terminal amino acid, Xaa-/-Yaa-, in which Xaa is preferably Leu, but may be other amino acids including Pro although not Arg or Lys, and Yaa may be Pro. Amino acid amides and methyl esters are also readily hydrolysed, but rates on arylamides are exceedingly low

Purification:
- 1090fold, to homogeneity; Bos taurus [Cappiello 2004]
- 4573fold; Streptomyces hygroscopicus [Karadzic 2002]
- ammonium sulfate fractionation, DEAE-Sephacel column chromatography, Sephacryl S-200 gel filtration, hydroxyapatite column chromatography, and phenyl-Sepharose column chromatography; Pagrus major [Wu 2008]
- ammonium sulfate fractionation, ionexchange chromatography (DEAE), hydroxylapatite chromatography; Lactococcus lactis subsp. lactis [Ye 2011]
- ammonium sulfate precipitation, hydrophobic interaction chromatography, gel filtration, ion exchange chromatography (DEAE), hydroxyapatite chromatography, filtration through Heparin Sepharose; Eisenia fetida [Chen 2011]
- ammonium sulfate precipitation, ion exchange chromatography (DEAE cellulose): suggesting at least the presence of two isoenzymes (adsorbed and unadsorbed fractions); Actinidia deliciosa [Premarathne 2010]
- by protein G affinity chromatography; Homo sapiens [Fruci 2006]
- commercial preparation; Sus scrofa [Yoon 2011]
- expressed in Escherichia coli; Arabidopsis thaliana, Solanum lycopersicum [Bartling 1994, Gu 1999]
- from culture supernatant, ammonium sulfate precipitation, hydrophobic interaction chromatography, anion-exchange chromatography; Aspergillus oryzae [Matsushita-Morita 2011]
- high LAP production in strain NRRL 6270, solid-state fermentation, process optimization, overview; Aspergillus oryzae [Nampoothiri 2005]
- high LAP production in strains NRRL 1988 and NRRL 6271, solid-state fermentation, process optimization, overview; Aspergillus sojae [Nampoothiri 2005]
- immobilized metal ion affinity chromatography (Ni2+); Arabidopsis thaliana, Cryptosporidium parvum, Fasciola hepatica [Waditee-Sirisattha 2011, Kang 2011, Maggioli 2011]
- immobilized metal ion affinity chromatography (Ni2+), anion-exchange chromatography; Homo sapiens [Georgiadou 2010]
- ion exchange chromatography (DEAE), gel filtration; His-tagged protein: immobilized metal ion affinity chromatography (Ni2+), gel filtration; Trypanosoma cruzi [Cadavid-Restrepo 2011]
- native enzyme 1090fold from lens to homogeneity by ion exchange chromatography, ethanol and alkaline precipitation, chloroform/octanol extraction, and gel filtration; Bos taurus [Cappiello 2004]
- native enzyme 200fold from tubers by gel filtration, anion exchange chromatography, and again gel filtration to homogeneity; Solanum tuberosum [Vujcic 2010]
- native enzyme 474fold from seeds by ammonium sulfate fractionation, anion exchange chromatography, gel filtration, adsorption chromatography, and two steps of leucine affinity chromatography to homogeneity; Cannabis sativa [Arima 2000]
- native enzyme from kidney; Sus scrofa [Straeter 2004a]
- native enzyme from kidney to homogeneity; Sus scrofa [Straeter 2004b]
- native enzyme from lens to homogeneity; Bos taurus [Straeter 2004b]
- native enzyme from lens to homogeneity by ammonium sulfate fractionation, and gel filtration, the enzyme shows low solubility under low salt conditions; Bos taurus [Ogata 1996]
- native enzyme, and recombinant enzyme from Escherichia coli; Phaseolus vulgaris, Hordeum vulgare [Walling 2004]
- Ni-NTA agarose column chromatography; Paragonimus westermani [Song 2008]
- Ni2+-NTA resin column chromatography; Geobacillus kaustophilus [Chi 2008]
- overview procedures; Sus scrofa [Delange 1971]
- partial; Fasciola hepatica [Acosta 1998]
- partial purification by gel filtration; Pediculus humanus corporis [Ochanda 2000]
- partial purification of isozymes from etiolated seedlings; Hordeum vulgare [Ogiwara 2005]
- partially; Gallus gallus, Morimus funereus [Ichishima 1989, Bozic 2003]
- partially, preparation of spores and subcellular fractionation; Encephalitozoon cuniculi, Encephalitozoon hellem [Millership 2002]
- purification of Zn2+-Zn2+-enzyme and Mn2+-Zn2+-enzyme, by ethanol precipitation, and gel filtration to homogeneity; Bos taurus [Cappiello 2006]
- recombinant enzyme from strain TN5179, 2.8fold; Salmonella enterica [Mathew 2000]
- recombinant enzyme partially from COS-7 cells; Mus musculus [Yamazaki 2004]
- recombinant extracellular enzyme 8.4fold from Pichia pastoris strain GS115 culture supernatant by dialysis, anion exchange chromatography, ultrafiltration, and gel filtration; Bacillus subtilis [Xi 2015]
- recombinant free and His-tagged enzymes from Escherichia coli, to near homogeneity; Solanum lycopersicum [Gu 2000]
- recombinant from CHO cells, 5fold to homogeneity; Homo sapiens [Hattori 2000]
- recombinant from Escherichia coli, to homogeneity; Aquifex aeolicus [Khan 2000]
- recombinant GST-tagged LAP from Escherichia coli strain BL21 by glutathione affinity chromatography; Toxoplasma gondii [Jia 2010]
- recombinant His-tagged enzyme from Escherichia coli by nickel affinity chromatography and gel filtration; Leishmania major, Trypanosoma brucei brucei, Trypanosoma cruzi marinkellei [Timm 2017]
- recombinant His-tagged enzyme from Escherichia coli strain BL21(DE3) by nickel affinity chromatography; Echinococcus granulosus, Schistosoma mansoni [Wu 2018, Maggioli 2018]
- recombinant His-tagged LAP from Escherichia coli; Haemaphysalis longicornis [Hatta 2009]
- recombinant His-tagged LAP from insect cells by nickel affinity chromatography; Plasmodium falciparum [Maric 2009]
- recombinant His-tagged wild-type and mutant enzymes from Escherichia coli strain Transetta (DE3) by nickel affinity chromatography; Pseudoalteromonas telluritireducens [Zhang 2018a]
- recombinant His6-tagged enzyme from Spodoptera frugiperda Sf9 insect cells by nickel affinity chromatography; Schistosoma mansoni [McCarthy 2004]
- recombinant wild-type and mutant enzymes from Escherichia coli; Solanum lycopersicum [Gu 2002]
- using Ni-NTA chromatography; Staphylococcus aureus, Fasciola gigantica, Solanum lycopersicum, Xanthomonas oryzae, Clonorchis sinensis, Mycoplasma hyopneumoniae [Carroll 2013, Changklungmoa 2012, Scranton 2012, Kim 2013, Kang 2012, Jarocki 2015, Changklungmoa 2013]
- using Ni2+-NTA chromatography; Solanum lycopersicum [Duprez 2014]

Renaturation:
- guanidinium hydrochloride-denatured hexameric leucine aminopeptidase is efficiently refolded by using the cationic detergent cetyltrimethylammonium bromide and the linear polysaccharide dextrin-10 as artificial chaperones leading to 92% of fully active and correct folded LAP, method and kinetics, overview. Recovery of the enzymatic activity using methyl-beta-cyclodextrin was calculated to be 37%, 55%, 64% and 72% after 1 h, 5 h, 10 h and 20 h of incubation, respectively; Sus scrofa [Laslo 2009]

Application:
- diagnostics (the enzyme might be a good diagnostic marker); Setaria cervi [Pokharel 2006]
- drug development (LAP-A as a potential drug target in Trypanosoma brucei); Trypanosoma brucei brucei [Timm 2017]
- drug development (the enzyme represents a target for which antimalarials can be designed since metalloaminopeptidase inhibitors prevent the growth of the parasites in vitro and in vivo); Plasmodium falciparum [Maric 2009]
- food industry (application of recombinant leucine aminopeptidase rLap1 from Aspergillus sojae in debittering); Aspergillus sojae [Huang 2015]
- medicine (antimalarial activity of aminopeptidase inhibitors); Plasmodium falciparum [Stack 2007]
- medicine (enzyme PaAP is a therapeutic target for preventing Pseudomonas aeruginosa infection and combating biofilm-related complications); Pseudomonas aeruginosa [Zhao 2018]
- medicine (enzyme is a target for inhibitor design); Sus scrofa [Grembecka 2003]
- medicine (production of polyketide antibiotics); Streptomyces hygroscopicus [Karadzic 2002]
- medicine (recombinant FgLAP has a potential as a vaccine candidate against Fasciola gigantica); Fasciola gigantica [Changklungmoa 2013]
- medicine (serodiagnostic marker against active filarial infection); Setaria cervi [Pokharel 2008]
- medicine (the enzyme is a candidate for vaccine production); Setaria cervi [Pokharel 2006]
- pharmacology (potential anti-malarial chemotherapy target); Plasmodium vivax [Lee 2010]
- pharmacology (the enzyme is a target for the antimalarial activity of inhibitor bestatin); Plasmodium falciparum [Gardiner 2006]
- synthesis (production of alpha-amino acids, which are intermediates in the synthesis of antibiotics, injectables, food and feed additives); Pseudomonas putida [Van den Tweel 1993]
- synthesis (production of polyketide antibiotics); Streptomyces hygroscopicus [Karadzic 2002]

Enzyme: EC 3.4.11.1: leucyl aminopeptidase.
Names used:
- enzyme belongs to the peptidase family M17, enzyme belongs to the metallopeptidase family M1; Homo sapiens [Hattori 2000]
- see also EC 3.4.11.10; Bacillus subtilis [Xi 2015]
- the enzyme belongs to peptidase family M17; Phaseolus vulgaris, Hordeum vulgare, Spinacia oleracea, Solanum tuberosum, Arabidopsis thaliana, Solanum lycopersicum, Brassica sp. [Walling 2004]
- the enzyme belongs to the M1 peptidase family; Homo sapiens [Mitsui 2004]
- the enzyme belongs to the M17 aminopeptidase family; Setaria cervi [Pokharel 2006]
- the enzyme belongs to the M17 family leucine aminopeptidases; Toxoplasma gondii, Plasmodium vivax, Babesia gibsoni [Jia 2010, Lee 2010, Jia 2009]
- the enzyme belongs to the M17 leucine peptidase family; Schistosoma mansoni, Schistosoma japonicum [McCarthy 2004]
- the enzyme belongs to the peptidase family M17; Bos taurus, Sus scrofa, Homo sapiens, Plasmodium falciparum [Ogata 1996, Straeter 2004a, Straeter 2004b, Gardiner 2006]
- the multifunctional enzyme belongs to the M1 aminopeptidase family; Homo sapiens [Goto 2006]
- tick midgut leucine aminopeptidase belongs to the clan MF, M17 cytosolic aminopeptidase family; Haemaphysalis longicornis [Hatta 2009]
- A-LAP; Homo sapiens, Danio rerio [Hattori 2000, Mitsui 2004, Goto 2006, Harata 2006, Park 2014]
- acidic M17 leucine aminopeptidase; Leishmania major, Trypanosoma brucei brucei, Trypanosoma cruzi marinkellei [Timm 2017]
- AcLAP; Acanthamoeba castellanii [Lee 2015]
- adipocyte-derived leucine aminopeptidase; Homo sapiens, Danio rerio [Hattori 2000, Goto 2006, Harata 2006, Park 2014]
- Aminopeptidase; Homo sapiens [Tholander 2007]
- aminopeptidase A; Vibrio cholerae, Escherichia coli [Lutfullah 2009, Nguyen Le Minh 2016]
- aminopeptidase I; Aspergillus oryzae, Homo sapiens [Nakadai 1973a, Hattori 2000]
- aminopeptidase II; Aspergillus oryzae, Homo sapiens [Nakadai 1973b, Hattori 2000]
- Aminopeptidase III; Aspergillus oryzae, Homo sapiens [Nakadai 1973c, Nakadai 1977, Hattori 2000]
- aminopeptidase LAP2; Arabidopsis thaliana [Waditee-Sirisattha 2011]
- aminopeptidase N; Homo sapiens [Alasbahi 2008]
- AP 28; Pseudomonas aeruginosa [Cahan 2001]
- AP 56; Pseudomonas aeruginosa [Cahan 2001]
- APDkam589; Desulfurococcus amylolyticus [Slutskaya 2012]
- APN; Homo sapiens [Alasbahi 2008]
- b/LAP; Bos taurus [Erhardt 2002]
- bovine lens/leucine aminopeptidase; Bos taurus [Erhardt 2002]
- BSAP; Bacillus subtilis [Xi 2015]
- cathepsin III; Homo sapiens [Hattori 2000]
- CsLAP1; Clonorchis sinensis [Kang 2012]
- CsLAP2; Clonorchis sinensis [Kang 2012, Deng 2012]
- cysteinyl-glycine hydrolysing activity; Bos taurus [Cappiello 2004]
- cysteinylglycine-hydrolysing activity; Rattus norvegicus [Jösch 2003]
- cytosol aminopeptidase; Homo sapiens [Hattori 2000]
- cytosol aminopeptidase (UniProt); Homo sapiens [Wu 2019]
- Eg-LAP; Echinococcus granulosus [Wu 2018]
- endoplasmic reticulum aminopeptidase; Homo sapiens [Fruci 2006]
- ER-aminopeptidase-1; Homo sapiens [Goto 2006]
- ERAP; Homo sapiens [Fruci 2006]
- ERAP1; Homo sapiens [Papakyriakou 2015]
- ERAP2; Homo sapiens [Papakyriakou 2015]
- FgLAP; Fasciola gigantica [Changklungmoa 2012, Changklungmoa 2013]
- FrvX; Pyrococcus horikoshii [Russo 2004]
- FTBL protein; Homo sapiens [Hattori 2000]
- HSA; Cannabis sativa [Arima 2000]
- L-leucine aminopeptidase; Homo sapiens, Aspergillus oryzae, Aspergillus sojae [Hattori 2000, Nampoothiri 2005]
- la; Sparus aurata [Dopido 2004]
- LAP; Bos taurus, Salmonella enterica, Rattus norvegicus, Morimus funereus, Crassostrea gigas, Escherichia coli, Sus scrofa, Leishmania donovani, Leishmania major, Leishmania amazonensis, Setaria cervi, Homo sapiens, Phaseolus vulgaris, Hordeum vulgare, Schistosoma mansoni, Schistosoma japonicum, Pseudomonas aeruginosa, Acinetobacter calcoaceticus, Nerium oleander, Aspergillus oryzae, Aspergillus sojae, Geobacillus kaustophilus, Pagrus major, Paragonimus westermani, Vibrio cholerae, Plasmodium falciparum, Solanum tuberosum, Haemaphysalis longicornis, Toxoplasma gondii, Plasmodium vivax, Babesia gibsoni, Helicobacter pylori, Burkholderia pseudomallei, Staphylococcus aureus, Pseudoalteromonas telluritireducens, Taenia pisiformis, Echinococcus granulosus [Ogata 1996, Mathew 2000, Cappiello 2004, Jösch 2003, Bozic 2003, Donald 2003, Gu 2000, Morty 2002, Grembecka 2003, Cappiello 2006, Pokharel 2006, Straeter 2004a, Straeter 2004b, Walling 2004, McCarthy 2004, Erhardt 2005, Fricke 1993, Jensch 1997, Abouel-Nour 2005, Syros 2005, Nampoothiri 2005, Ogiwara 2005, Zhao 2006, Chi 2008, Wu 2008]

References:
[Ogata 1996] Ogata, K.; Ohno, R.; Morioka, S.; Terao, K. Further study on association of 5SrRNA-L5 protein complex and methionyl-tRNA to methionyl-tRNA synthetase in the macromolecular aminoacyl-tRNA synthetase complex (1996), J. Biochem., 120, 869-880.
[Delange 1971] Delange, R.J.; Smith, E.L. Leucine aminopeptidase and other N-terminal exopeptidases (1971), The Enzymes, 2nd Ed. (Boyer, P. D. , Lardy, H. , Myrbäck, K. , eds. ), 3, 81-118.
[Ichishima 1989] Ichishima, E.; Yamagata, Y.; Chiba, H.; Sawaguchi, K.; Tanaka, T. Soluble and bound forms of aminopeptidase in hen's egg yolk (1989), Agric. Biol. Chem., 53, 1867-1872.
[Nakadai 1973a] Nakadai, T.; Nasuno, S.; Iguchi, N. Purification and properties of leucine aminopeptidase I from Aspergillus oryzae (1973), Agric. Biol. Chem., 37, 757-765.
[Nakadai 1973b] Nakadai, T.; Nasuno, S.; Iguchi, N. Purification and properties of leucine aminopeptidase II from Aspergillus oryzae (1973), Agric. Biol. Chem., 37, 767-774.
[Nakadai 1973c] Nakadai, T.; Nasuno, S.; Iguchi, N. Purification and properties of aminopeptidase III from Aspergillus oryzae (1973), Agric. Biol. Chem., 37, 775-782.
[Nakadai 1977] Nakadai, S.; Nasuno, S. Purification and properties of leucine aminopeptidase IV from Aspergillus oryzae (1977), Agric. Biol. Chem., 41, 1657-1666.
[Bartling 1994] Bartling, D.; Nosek, J. Molecular and immunological characterization of leucine aminopeptidase in Arabidopsis thaliana: A new antibody suggests a semi-constitutive regulation of aphylogenetically old enzyme (1994), Plant Sci., 9, 199-209.
[Gu 1999] Gu, Y.Q.; Holzer, F.M.; Walling, L. Overexpression, purification and biochemical characterization of the wound-induced leucine aminopeptidase of tomato (1999), Eur. J. Biochem., 263, 726-735.
[Acosta 1998] Acosta, D.; Goni, F.; Carmona, C. Characterization and partial purification of a leucine aminopeptidase from Fasciola hepatica (1998), J. Parasitol., 84, 1-7.
[Mathew 2000] Mathew, Z.; Knox, T.M.; Miller, C.G. Salmonella enterica serovar Typhimurium peptidase B is a leucyl aminopeptidase with specificity for acidic amino acids (2000), J. Bacteriol., 182, 3383-3393.
[Cappiello 2004] Cappiello, M.; Lazzarotti, A.; Buono, F.; Scaloni, A.; D'ambrosio, C.; Amodeo, P.; Mendez, B.L.; Pelosi, P.; Del Corso, A.; Mura, U. New role for leucyl aminopeptidase in glutathione turnover (2004), Biochem. J., 378, 35-44.
[Jösch 2003] Jösch, C.; Klotz, L.O.; Sies, H. Identification of cytosolic leucyl aminopeptidase (EC 3.4.11.1) as the major cysteinylglycine-hydrolysing activity in rat liver (2003), Biol. Chem., 384, 213-218.
[Erhardt 2002] Erhardt, S.; Weston, J. Development of a working model of the active site in bovine lens leucine aminopeptidase: a density functional investigation (2002), ChemBioChem, 3, 101-104.
[Bozic 2003] Bozic, N.; Vuicic, Z.; Nenadovic, V.; Ivanovic, J. Partial purification and characterization of midgut leucyl aminopeptidase of Morimus funereus (coleoptera: cerambycidae) larvae (2003), Comp. Biochem. Physiol. B, 134, 231-241.
[Donald 2003] Donald, K.M.; Day, A.J.; Smerdon, G.R.; Cross, L.J.; Hawkins, A.J.S. Quantification of gene transcription and enzyme activity for functionally important proteolytic enzymes during early development in the Pacific oyster Crassostrea gigas (2003), Comp. Biochem. Physiol. B, 136, 383-392.
[Khan 2000] Khan, A.R.; Nirasawa, S.; Kaneko, S.; Shimonishi, T.; Hyashi, K. Characterization of a solvent resistant and thermostable aminopeptidase from the hyperthermophilic bacterium, Aquifex aeolicus (2000), Enzyme Microb. Technol., 27, 83-88.
[Gu 2000] Gu, Y.Q.; Walling, L.L. Specificity of the wound-induced leucine aminopeptidase (LAP-A) of tomato. Activity on dipeptide and tripeptide substrates (2000), Eur. J. Biochem., 267, 1178-1187.
[Gu 2002] Gu, Y.Q.; Walling, L.L. Identification of residues critical for activity of the wound-induced leucine aminopeptidase (LAP-A) of tomato (2002), Eur. J. Biochem., 269, 1630-1640.
[Hattori 2000] Hattori, A.; Kitatani, K.; Matsumoto, H.; Miyazawa, S.; Rogi, T.; Tsuruoka, N.; Mizutani, S.; Natori, Y.; Tsujimoto, M. Characterization of recombinant human adipocyte-derived leucine aminopeptidase expressed in chinese hamster ovary cells (2000), J. Biochem., 128, 755-762.
[Morty 2002] Morty, R.E.; Morehead, J. Cloning and characterization of a leucyl aminopeptidase from three pathogenic Leishmania species (2002), J. Biol. Chem., 29, 26057-26065.
[Karadzic 2002] Karadzic, I.; Izrael, L.; Gojgic-Cvijovic, G.; Vujcic, Z. Leucine aminopeptidase from Streptomyces hygroscopicus is controlled by a low molecular weight inhibitor (2002), J. Biosci. Bioeng., 94, 309-314.
[Grembecka 2003] Grembecka, J.; Mucha, A.; Cierpicki, T.; Kafarski, P. The most potent organophosphorus inhibitors of leucine aminopeptidase. Structure-based design, chemistry, and activity (2003), J. Med. Chem., 46, 2641-2655.
[Van den Tweel 1993] Van den Tweel, W.J.J.; van Dooren, T.J.G.M.; de Jonge, P.H.; Kaptein, B.; Duchateau, A.L.L.; Kamphuis, J. Ochrobacterium anthropi NCIMB 40321: a new biocatalyst with broad-spectrum L-specific amidase activity (1993), Appl. Microbiol. Biotechnol., 39, 296-300.
[Cappiello 2006] Cappiello, M.; Alterio, V.; Amodeo, P.; Del Corso, A.; Scaloni, A.; Pedone, C.; Moschini, R.; De Donatis, G.M.; De Simone, G.; Mura, U. Metal ion substitution in the catalytic site greatly affects the binding of sulfhydryl-containing compounds to leucyl aminopeptidase (2006), Biochemistry, 45, 3226-3234.
[Mitsui 2004] Mitsui, T.; Nomura, S.; Itakura, A.; Mizutani, S. Role of aminopeptidases in the blood pressure regulation (2004), Biol. Pharm. Bull., 27, 768-771.
[Arima 2000] Arima, K.; Uchikoba, T.; Shimada, M.; Yonezawa, H.; Kaneda, M. Purification and some properties of an aminopeptidase from the seeds of Cannabis sativa (2000), Biosci. Biotechnol. Biochem., 64, 1055-1057.
[Yamazaki 2004] Yamazaki, T.; Akada, T.; Niizeki, O.; Suzuki, T.; Miyashita, H.; Sato, Y. Puromycin-insensitive leucyl-specific aminopeptidase (PILSAP) binds and catalyzes PDK1, allowing VEGF-stimulated activation of S6K for endothelial cell proliferation and angiogenesis (2004), Blood, 104, 2345-2352.
[Dopido 2004] Dopido, R.; Rodriguez, C.; Gomez, T.; Acosta, N.G.; Diaz, M. Isolation and characterization of enterocytes along the intestinal tract of the gilthead seabream (Sparus aurata L.) (2004), Comp. Biochem. Physiol. A, 139, 21-31.
[Goto 2006] Goto, Y.; Hattori, A.; Ishii, Y.; Tsujimoto, M. Reduced activity of the hypertension-associated Lys528Arg mutant of human adipocyte-derived leucine aminopeptidase (A-LAP)/ER-aminopeptidase-1 (2006), FEBS Lett., 580, 1833-1838.
[Harata 2006] Harata, T.; Ando, H.; Iwase, A.; Nagasaka, T.; Mizutani, S.; Kikkawa, F. Localization of angiotensin II, the AT1 receptor, angiotensin-converting enzyme, aminopeptidase A, adipocyte-derived leucine aminopeptidase, and vascular endothelial growth factor in the human ovary throughout the menstrual cycle (2006), Fertil. Steril., 86, 433-439.
[Pokharel 2006] Pokharel, D.R.; Rai, R.; Kumar, P.; Chaturvedi, C.M.; Rathaur, S. Tissue localization of collagenase and leucine aminopeptidase in the bovine filarial parasite Setaria cervi (2006), Filaria J., 5, DOI:10.1186/1475-2883-5-7.
[Straeter 2004a] Straeter, N.; Lipscomb, W.N. Leucine aminopeptidase (2004), Handbook of Metalloproteins (Messerschmidt, A. ; Huber R. Wieghardt, K. ; Poulos, T. , eds. ) Wiley, 3, 199-207.
[Straeter 2004b] Straeter, N.; Lipscomb, W.N. Leucyl aminopeptidase (animal) (2004), Handbook of Proteolytic Enzymes (2nd Edition), 1, 896-901.
[Walling 2004] Walling, L.L. Leucyl aminopeptidase (plant) (2004), Handbook of Proteolytic Enzymes (2nd Edition), 1, 901-905.
[McCarthy 2004] McCarthy, E.; Stack, C.; Donnelly, S.M.; Doyle, S.; Mann, V.H.; Brindley, P.J.; Stewart, M.; Day, T.A.; Maule, A.G.; Dalton, J.P. Leucine aminopeptidase of the human blood flukes, Schistosoma mansoni and Schistosoma japonicum (2004), Int. J. Parasitol., 34, 703-714.
[Erhardt 2005] Erhardt, S.; Jaime, E.; Weston, J. A water sluice is generated in the active site of bovine lens leucine aminopeptidase (2005), J. Am. Chem. Soc., 127, 3654-3655.
[Fricke 1993] Fricke, B.; Aurich, H. Periplasmic aminopeptidases in Acinetobacter calcoaceticus and Pseudomonas aeruginosa (1993), J. Basic Microbiol., 33, 291-299.
[Jensch 1997] Jensch, T.; Fricke, B. Localization of alanyl aminopeptidase and leucyl aminopeptidase in cells of Pseudomonas aeruginosa by application of different methods for periplasm release (1997), J. Basic Microbiol., 37, 115-128.
[Cahan 2001] Cahan, R.; Axelrad, I.; Safrin, M.; Ohmann, D.E.; Kessler, E. A secreted aminopeptidase of Pseudomonas aeruginosa (2001), J. Biol. Chem., 276, 43645-43652.
[Russo 2004] Russo, S.; Baumann, U. Crystal structure of a dodecameric tetrahedral-shaped aminopeptidase (2004), J. Biol. Chem., 279, 51275-51281.
[Gardiner 2006] Gardiner, D.L.; Trenholme, K.R.; Skinner-Adams, T.S.; Stack, C.M.; Dalton, J.P. Overexpression of leucyl aminopeptidase in Plasmodium falciparum parasites. Target for the antimalarial activity of bestatin (2006), J. Biol. Chem., 281, 1741-1745.
[Abouel-Nour 2005] Abouel-Nour, M.F.; Lotfy, M.; El-Kady, I.; El-Shahat, M.; Doughty, B.L. Localization of leucine aminopeptidase in the Schistosoma mansoni eggs and in liver tissue from infected mice (2005), J. Egypt. Soc. Parasitol., 35, 147-156.
[Fruci 2006] Fruci, D.; Ferracuti, S.; Limongi, M.Z.; Cunsolo, V.; Giorda, E.; Fraioli, R.; Sibilio, L.; Carroll, O.; Hattori, A.; Van Endert, P.M.; Giacomini, P. Expression of endoplasmic reticulum aminopeptidases in EBV-B cell lines from healthy donors and in leukemia/lymphoma, carcinoma, and melanoma cell lines (2006), J. Immunol., 176, 4869-4879.
[Millership 2002] Millership, J.J.; Chappell, C.; Okhuysen, P.C.; Snowden, K.F. Characterization of aminopeptidase activity from three species of microsporidia: Encephalitozoon cuniculi, Encephalitozoon hellem, and Vittaforma corneae (2002), J. Parasitol., 88, 843-848.
[Syros 2005] Syros, T.; Yupsanis, T.; Petkou, D.; Economou, A.S. Protein, leucine aminopeptidase, esterase, acid phosphatase and photosynthetic responses of oleander (Nerium oleander L.) during cold acclimation and freezing treatments (2005), J. Plant Physiol., 162, 886-894.
[Nampoothiri 2005] Nampoothiri, K.M.; Nagy, V.; Kovacs, K.; Szakacs, G.; Pandey, A. L-Leucine aminopeptidase production by filamentous Aspergillus fungi (2005), Lett. Appl. Microbiol., 41, 498-504.
[Ochanda 2000] Ochanda, J.O.; Oduor, E.A.C.; Galun, R.; Imbuga, M.O.; Mumcuoglu, K.Y. Partial purification of the aminopeptidase from the midgut of the human body louse, Pediculus humanus humanus (2000), Physiol. Entomol., 25, 242-246.
[Ogiwara 2005] Ogiwara, N.; Amano, T.; Satoh, M.; Shioi, Y. Leucine aminopeptidase from etiolated barley seedlings: characterization and partial purification of isoforms (2005), Plant Sci., 168, 575-581.
[Pokharel 2008] Pokharel, D.R.; Rathaur, S. Purification and characterization of a leucine aminopeptidase from the bovine filarial parasite Setaria cervi (2008), Acta Trop., 106, 1-8.
[Stack 2007] Stack, C.M.; Lowther, J.; Cunningham, E.; Donnelly, S.; Gardiner, D.L.; Trenholme, K.R.; Skinner-Adams, T.S.; Teuscher, F.; Grembecka, J.; Mucha, A.; Kafarski, P.; Lua, L.; Bell, A.; Dalton, J.P. Characterization of the Plasmodium falciparum M17 leucyl aminopeptidase. A protease involved in amino acid regulation with potential for antimalarial drug development (2007), J. Biol. Chem., 282, 2069-2080.
[Zhao 2006] Zhao, G.M.; Wang, Y.L.; Tian, W.; Zhou, G.H.; Xu, X.L.; Liu, Y.X. Changes in arginyl and leucyl aminopeptidase activities in biceps femoris along Jinhua ham processing (2006), Meat Sci., 74, 450-458.
[Tholander 2007] Tholander, F.; Haeggstroem, J.Z. Assay for rapid analysis of the tri-peptidase activity of LTA4 hydrolase (2007), Proteins, 67, 1113-1118.
[Chi 2008] Chi, M.C.; Ong, P.L.; Hsu, W.H.; Chen, Y.H.; Huang, H.B.; Lin, L.L. Role of the invariant Asn345 and Asn435 residues in a leucine aminopeptidase from Bacillus kaustophilus as evaluated by site-directed mutagenesis (2008), Int. J. Biol. Macromol., 43, 481-487.
[Wu 2008] Wu, G.P.; Cao, M.J.; Chen, Y.; Liu, B.X.; Su, W.J. Leucine aminopeptidase from red sea bream (Pagrus major) skeletal muscle: purification, characterization, cellular location, and tissue distribution (2008), J. Agric. Food Chem., 56, 9653-9660.
[Song 2008] Song, S.M.; Park, J.H.; Kim, J.; Kim, S.I.; Hong, Y.C.; Kong, H.H.; Chung, D.I. Identification and characterization of Paragonimus westermani leucine aminopeptidase (2008), Parasitol. Int., 57, 334-341.
[Alasbahi 2008] Alasbahi, R.; Melzig, M.F. Screening of some Yemeni medicinal plants for inhibitory activity against peptidases (2008), Pharmazie, 63, 86-88.
[Lutfullah 2009] Lutfullah, G.; Azhar, N.; Amin, F.; Khan, Z.; Azim, M.K.; Shouqat, K.; Noor, S.; Ali, R. Structural bioinformatics of Vibrio cholerae aminopeptidase A (PepA) monomer (2009), Protein Pept. Lett., 16, 36-45.
[Maric 2009] Maric, S.; Donnelly, S.M.; Robinson, M.W.; Skinner-Adams, T.; Trenholme, K.R.; Gardiner, D.L.; Dalton, J.P.; Stack, C.M.; Lowther, J. The M17 leucine aminopeptidase of the malaria parasite Plasmodium falciparum: importance of active site metal ions in the binding of substrates and inhibitors (2009), Biochemistry, 48, 5435-5439.
[Vujcic 2010] Vujcic, Z.; Loncar, N.; Dojnov, B.; Milovanovic, A.; Vujcic, M.; Bozic, N. Characterisation of leucyl aminopeptidase from Solanum tuberosum tuber (2010), Food Chem., 121, 418-423.
[Laslo 2009] Laslo, A.C.; Ganea, E.; Obinger, C. Refolding of hexameric porcine leucine aminopeptidase using a cationic detergent and dextrin-10 as artificial chaperones (2009), J. Biotechnol., 140, 162-168.
[Hatta 2009] Hatta, T.; Tsuji, N.; Miyoshi, T.; Alim, M.A.; Islam, M.K.; Fujisaki, K. Leucine aminopeptidase in the ixodid tick Haemaphysalis longicornis: endogenous expression profiles in midgut (2009), J. Vet. Med. Sci., 71, 589-594.
[Jia 2010] Jia, H.; Nishikawa, Y.; Luo, Y.; Yamagishi, J.; Sugimoto, C.; Xuan, X. Characterization of a leucine aminopeptidase from Toxoplasma gondii (2010), Mol. Biochem. Parasitol., 170, 1-6.
[Lee 2010] Lee, J.Y.; Song, S.M.; Seok, J.W.; Jha, B.K.; Han, E.T.; Song, H.O.; Yu, H.S.; Hong, Y.; Kong, H.H.; Chung, D.I. M17 leucine aminopeptidase of the human malaria parasite Plasmodium vivax (2010), Mol. Biochem. Parasitol., 170, 45-48.
[Jia 2009] Jia, H.; Terkawi, M.A.; Aboge, G.O.; Goo, Y.K.; Luo, Y.; Li, Y.; Yamagishi, J.; Nishikawa, Y.; Igarashi, I.; Sugimoto, C.; Fujisaki, K.; Xuan, X. Characterization of a leucine aminopeptidase of Babesia gibsoni (2009), Parasitology, 136, 945-952.
[Yoon 2011] Yoon, H.Y.; Shim, S.H.; Baek, L.J.; Hong, J.I. Small-molecule probe using dual signals to monitor leucine aminopeptidase activity (2011), Bioorg. Med. Chem. Lett., 21, 2403-2405.
[Cadavid-Restrepo 2011] Cadavid-Restrepo, G.; Gastardelo, T.; Faudry, E.; De Almeida, H.; Bastos, I.; Negreiros, R.; Lima, M.; Assump?ß?£o, T.; Almeida, K.; Ragno, M.; Ebel, C.; Ribeiro, B.; Felix, C.; Santana, J. The major leucyl aminopeptidase of Trypanosoma cruzi (LAPTc) assembles into a homohexamer and belongs to the M17 family of metallopeptidases (2011), BMC Biochem., 12, 46.
[Matsushita-Morita 2011] Matsushita-Morita, M.; Tada, S.; Suzuki, S.; Hattori, R.; Marui, J.; Furukawa, I.; Yamagata, Y.; Amano, H.; Ishida, H.; Takeuchi, M.; Kashiwagi, Y.; Kusumoto, K. Overexpression and characterization of an extracellular leucine aminopeptidase from Aspergillus oryzae (2011), Curr. Microbiol., 62, 557-564.
[Premarathne 2010] Premarathne, A.A.; Leung, D.W. Characterization of activity of a potential food-grade leucine aminopeptidase from kiwifruit (2010), Enzyme Res., 2010, 517283.
[Ye 2011] Ye, X.; Ng, T. Purification and characterisation of a leucine aminopeptidase from Lactococcus lactis subsp. lactis cultured in skim milk (2011), Int. Dairy J., 21, 501-503.
[Georgiadou 2010] Georgiadou, D.; Hearn, A.; Evnouchidou, I.; Chroni, A.; Leondiadis, L.; York, I.A.; Rock, K.L.; Stratikos, E. Placental leucine aminopeptidase efficiently generates mature antigenic peptides in vitro but in patterns distinct from endoplasmic reticulum aminopeptidase 1 (2010), J. Immunol., 185, 1584-1592.
[Waditee-Sirisattha 2011] Waditee-Sirisattha, R.; Shibato, J.; Rakwal, R.; Sirisattha, S.; Hattori, A.; Nakano, T.; Takabe, T.; Tsujimoto, M. The Arabidopsis aminopeptidase LAP2 regulates plant growth, leaf longevity and stress response (2011), New Phytol., 191, 958-969.
[Kang 2011] Kang, J.; Ju, H.; Sohn, W.; Na, B. Molecular cloning and characterization of a M17 leucine aminopeptidase of Cryptosporidium parvum (2011), Parasitology, 138, 682-690.
[Chen 2011] Chen, S.; Cao, M.; Su, W.; Wu, G. Purification and characterization of a novel leucine aminopeptidase from the earthworm Eisenia foetida (2011), Process Biochem., 46, 1641-1648.
[Maggioli 2011] Maggioli, G.; Acosta, D.; Silveira, F.; Rossi, S.; Giacaman, S.; Basika, T.; Gayo, V.; Rosadilla, D.; Roche, L.; Tort, J.; Carmona, C. The recombinant gut-associated M17 leucine aminopeptidase in combination with different adjuvants confers a high level of protection against Fasciola hepatica infection in sheep (2011), Vaccine, 29, 9057-9063.
[Slutskaya 2012] Slutskaya, E.S.; Bezsudnova, E.Y.; Mardanov, A.V.; Gumerov, V.M.; Rakitina, T.V.; Popov, V.O.; Lipkin, V.M. Characterization of a novel M42 aminopeptidase from crenarchaeon Desulfurococcus kamchatkensis (2012), Dokl. Biochem. Biophys., 442, 30-32.
[Duprez 2014] Duprez, K.; Scranton, M.A.; Walling, L.L.; Fan, L. Structure of tomato wound-induced leucine aminopeptidase sheds light on substrate specificity (2014), Acta Crystallogr. Sect. D, 70, 1649-1658.
[Carroll 2013] Carroll, R.K.; Veillard, F.; Gagne, D.T.; Lindenmuth, J.M.; Poreba, M.; Drag, M.; Potempa, J.; Shaw, L.N. The Staphylococcus aureus leucine aminopeptidase is localized to the bacterial cytosol and demonstrates a broad substrate range that extends beyond leucine (2013), Biol. Chem., 394, 791-803.
[Changklungmoa 2012] Changklungmoa, N.; Chaithirayanon, K.; Kueakhai, P.; Meemon, K.; Riengrojpitak, S.; Sobhon, P. Molecular cloning and characterization of leucine aminopeptidase from Fasciola gigantica (2012), Exp. Parasitol., 131, 283-291.
[Scranton 2012] Scranton, M.A.; Yee, A.; Park, S.Y.; Walling, L.L. Plant leucine aminopeptidases moonlight as molecular chaperones to alleviate stress-induced damage (2012), J. Biol. Chem., 287, 18408-18417.
[Papakyriakou 2015] Papakyriakou, A.; Zervoudi, E.; Tsoukalidou, S.; Mauvais, F.X.; Sfyroera, G.; Mastellos, D.C.; van Endert, P.; Theodorakis, E.A.; Vourloumis, D.; Stratikos, E. 3,4-diaminobenzoic acid derivatives as inhibitors of the oxytocinase subfamily of m1 aminopeptidases with immune-regulating properties (2015), J. Med. Chem., 58, 1524-1543.
[Kim 2013] Kim, J.K.; Natarajan, S.; Park, H.; Huynh, K.H.; Lee, S.H.; Kim, J.G.; Ahn, Y.J.; Kang, L.W. Crystal structure of XoLAP, a leucine aminopeptidase, from Xanthomonas oryzae pv. oryzae (2013), J. Microbiol., 51, 627-632.
[Kang 2012] Kang, J.; Ju, H.; Ju, J.; Sohn, W.; Kim, T.; Bahk, Y.; Hong, S.; Na, B. Comparative biochemical and functional properties of two leucine aminopeptidases of Clonorchis sinensis (2012), Mol. Biochem. Parasitol., 182, 17-26.
[Deng 2012] Deng, C.; Sun, J.; Li, X.; Wang, L.; Hu, X.; Wang, X.; Chen, W.; Lv, X.; Liang, C.; Li, W.; Huang, Y.; Li, R.; Wu, Z.; Yu, X.; Xu, J. Molecular identification and characterization of leucine aminopeptidase 2, an excretory-secretory product of Clonorchis sinensis (2012), Mol. Biol. Rep., 39, 9817-9826.
[Jarocki 2015] Jarocki, V.M.; Santos, J.; Tacchi, J.L.; Raymond, B.B.; Deutscher, A.T.; Jenkins, C.; Padula, M.P.; Djordjevic, S.P. MHJ_0461 is a multifunctional leucine aminopeptidase on the surface of Mycoplasma hyopneumoniae (2015), Open biology, 5, 140175.
[Changklungmoa 2013] Changklungmoa, N.; Kueakhai, P.; Riengrojpitak, S.; Chaithirayanon, K.; Chaichanasak, P.; Preyavichyapugdee, N.; Chantree, P.; Sansri, V.; Itagaki, T.; Sobhon, P. Immunization with recombinant leucine aminopeptidase showed protection against Fasciola gigantica in mice (2013), Parasitol. Res., 112, 3653-3659.
[Huang 2015] Huang, W.Q.; Zhong, L.F.; Meng, Z.Z.; You, Z.J.; Li, J.Z.; Luo, X.C. The structure and enzyme characteristics of a recombinant leucine aminopeptidase rLap1 from Aspergillus sojae and its application in debittering (2015), Appl. Biochem. Biotechnol., 177, 190-206 .
[Park 2014] Park, H.; Shim, J.S.; Kim, B.S.; Jung, H.J.; Huh, T.L.; Kwon, H.J. Purpurin inhibits adipocyte-derived leucine aminopeptidase and angiogenesis in a zebrafish model (2014), Biochem. Biophys. Res. Commun., 450, 561-567 .
[Zhang 2018a] Zhang, H.; Wang, H.; Liu, R.; Wang, L.; Song, L. Cloning and characterization of a leucine aminopeptidase from Pseudoalteromonas telluritireducens DSM 16098, a strain isolated from hydrothermal vents fluid (2018), Deep-Sea Res. Part I: Oceanogr. Res. Pap., 138, 114-121 .
[Wu 2019] Wu, H.; Jiang, W.; Li, B.; Yang, H.; Zhao, X.; Zhang, H.; Wang, S.; Peng, L.; Wang, L.; Wang, X.; Dai, G.; Fang, C. A new method to evaluate the enzyme-suppressing activity of a leucine aminopeptidase 3 inhibitor (2019), Drug Discov. Ther., 13, 17-21 .
[Zhao 2018] Zhao, T.; Zhang, Y.; Wu, H.; Wang, D.; Chen, Y.; Zhu, M.-J.; Ma, L.Z. Extracellular aminopeptidase modulates biofilm development of Pseudomonas aeruginosa by affecting matrix exopolysaccharide and bacterial cell death (2018), Environ. Microbiol. Rep., 10, 583-593 .
[Nguyen Le Minh 2016] Nguyen Le Minh, P.; Nadal, M.; Charlier, D. The trigger enzyme PepA (aminopeptidase A) of Escherichia coli, a transcriptional repressor that generates positive supercoiling (2016), FEBS Lett., 590, 1816-1825 .
[Wu 2018] Wu, M.; Yan, M.; Xu, J.; Liang, Y.; Gu, X.; Xie, Y.; Jing, B.; Lai, W.; Peng, X.; Yang, G. Expression, tissue localization and serodiagnostic potential of Echinococcus granulosus leucine aminopeptidase (2018), Int. J. Mol. Sci., 19, 1063-1075 .
[Xi 2015] Xi, H.; Tian, Y.; Zhou, N.; Zhou, Z.; Shen, W. Characterization of an N-glycosylated Bacillus subtilis leucine aminopeptidase expressed in Pichia pastoris (2015), J. Basic Microbiol., 55, 236-246 .
[Maggioli 2018] Maggioli, G.; Rinaldi, G.; Giaudrone, I.; Berasain, P.; Tort, J.F.; Brindley, P.J.; Carmona, C. Expression, purification and characterization of two leucine aminopeptidases of the blood fluke, Schistosoma mansoni (2018), Mol. Biochem. Parasitol., 219, 17-23 .
[Timm 2017] Timm, J.; Valente, M.; Garcixada-Caballero, D.; Wilson, K.; Gonzalez-Pacanowska, D. Structural characterization of acidic M17 leucine aminopeptidases from the TriTryps and evaluation of their role in nutrient starvation in Trypanosoma brucei (2017), mSphere, 2, e00226-17 .
[Lee 2015] Lee, Y.R.; Na, B.K.; Moon, E.K.; Song, S.M.; Joo, S.Y.; Kong, H.H.; Goo, Y.K.; Chung, D.I.; Hong, Y. Essential role for an M17 leucine aminopeptidase in encystation of Acanthamoeba castellanii (2015), PLoS ONE, 10, e0129884 .